Pathway figure: DEAD-Box Helicases in Gastric Cancer: DDX5: DDX5 increases the expression of p-mTOR and p-S6K1, promoting the growth of gastric cancer
Paper: DEAD-box helicase family proteins: emerging targets in digestive system cancers and advances in targeted drug development. Xiaochao Ma, et al. J Transl Med. 2024;22(NA). PMC11662784, F3
Candidate Homo sapiens genes, from OCR of the figure and alias matching: DDX5, DDX6, DDX18, DDX21, DDX24, DDX27, DDX46, CDK2, HK1, FOXO1, DROSHA, GSK3B, LPP, CCNE1, MTOR, PTEN

Caption: The Role of DEAD-Box Helicases in Gastric Cancer: DDX5: DDX5 increases the expression of p-mTOR and p-S6K1, promoting the growth of gastric cancer. DDX6: DDX6 binds to c-Myc mRNA, enhancing the expression of c-Myc protein, which promotes cell proliferation and the progression of gastric cancer. DDX18: DDX18 interacts with Drosha as a component of the protein complex, promoting the maturation of microRNA-21. MicroRNA-21 binds to the 3´-UTR of PTEN, leading to PTEN mRNA degradation and subsequent AKT phosphorylation, thereby promoting gastric cancer progression. DDX21: DDX21 promotes gastric cancer progression by upregulating Cyclin D1 and CDK2 levels, increasing the G1/S phase transition in gastric cancer cells. Additionally, DDX21 upregulates the expression of Slug, further promoting gastric cancer progression. DDX24: DDX24 positively regulates the level of HK1 by stabilizing HK1 mRNA at the transcriptional level, thereby enhancing glucose uptake and lactate production in gastric cancer cells, contributing to tumor progression. DDX27: DDX27 regulates LPP protein expression by reducing the SE event on the third exon of LPP transcripts, enhancing the translation of functional domain-containing LPP protein. This regulation via the DDX27/LPP/EMT axis promotes gastric cancer progression. DDX27 also reduces the proportion of cells in the G1 phase while increasing the proportion in the S and G2/M phases, thereby regulating the cell cycle and promoting cell proliferation and tumor progression in gastric cancer. DDX46: DDX46 promotes AKT phosphorylation and increases GSK-3β phosphorylation, leading to decreased GSK-3β-mediated β-catenin degradation and promoting gastric cancer progression through the Wnt signaling pathway. DDX56: DDX56 inhibits the expression of FOXO1 and p21 Cip1, thereby activating the downstream cyclin E1/CDK2/c-Myc signaling pathway, which promotes gastric cancer progression
